Organism: Francisella tularensis subsp. holarctica (strain OSU18)

Sub-pathway: succinate from succinyl-CoA (ligase route)
Step 1 of 1: Succinate--CoA ligase [ADP-forming] subunit beta, gene sucC (FTH_1504), UniProt Q0BKS4, EC 6.2.1.5
  succinyl-CoA + ADP + phosphate => succinate + ATP + CoA [RHEA:17661]
  succinyl-CoA + GDP + phosphate => GTP + succinate + CoA [RHEA:22120]
  Cofactors: Mg(2+)
  Evidence for the pathway: by sequence model

Pathway: tricarboxylic acid cycle (carbohydrate metabolism) in Francisella tularensis subsp. holarctica (strain OSU18).
